EC 3.2.1.64: 2,6-beta-fructan 6-levanbiohydrolase

Other names: 2,6-beta-D-fructan 6-beta-D-fructofuranosylfructohydrolase; 2,6-beta-D-fructan 6-levanbiohydrolase; beta-2,6-fructan-6-levanbiohydrolase; levanbiose-producing levanase
Class: Hydrolases (EC 3.-.-.-) > Glycosylases (EC 3.2.-.-) > Glycosidases, i.e. enzymes hydrolyzing O- and S-glycosyl compounds (EC 3.2.1.-)
Reaction catalysed:
- Hydrolysis of (2->6)-beta-D-fructofuranan, to remove successive disaccharide residues as levanbiose, i.e. 6-(beta-D-fructofuranosyl)-D-fructose, from the end of the chain

Swiss-Prot proteins (2 in 2 organisms):
- Bacillus subtilis (strain 168): levB (O07003)
- Geobacillus stearothermophilus (Bacillus stearothermophilus): levB (P94469)
